KLHL21: innate immunity interactions
Curated in InnateDB. Organism: Homo sapiens.

ZBTB44 interacts with KLHL21 (physical association). anti bait coimmunoprecipitation, epithelial cell, embryonic kidney cell line, PMID 26186194